Organism: Mus musculus
Source: CORUM
Purification: affinity chromatography technologies
Reference: PMID 15879597

Subunits (2):
- Csnk2b (casein kinase 2, beta polypeptide): Casein kinase II subunit beta
- Fgf2 (fibroblast growth factor 2): Fibroblast growth factor 2

Complex: Fgf2-Ck2 complex
Functions: G1/S transition of mitotic cell cycle; protein phosphorylation; nucleus
